MNXR169348: bacteriochlorophyll a synthase

Reaction: diphosphate + geranylgeranyl-bacteriochlorophyllide a = H(+) + bacteriochlorophyllide a + (2E,6E,10E)-geranylgeranyl diphosphate
Mass and charge balanced.
Compounds:
- diphosphate (MNXM11; chebi:33019), HO7P2, charge -3, SMILES [H]OP(=O)([O-])OP(=O)([O-])[O-]
- geranylgeranyl-bacteriochlorophyllide a (MNXM731877; chebi:90849), C55H67MgN4O6, charge -1, SMILES CC[C@H]1C2=CC3=C(C)C4=C5C(=C6[C@@H](CCC(=O)OC/C=C(\C)CC/C=C(\C)CC/C=C(\C)CCC=C(C)C)[C@H](C)C7=[N+]6[Mg-2]6(N8C(=C7)C(C)=C(C(C)=O)C8=CC(=[N+]26)[C@@H]1C)N35)[C-](C(=O)OC)C4=O
- H(+) (MNXM1; mnx:PROTON), H, charge 1, SMILES [H+]
- bacteriochlorophyllide a (MNXM726542; chebi:90795), C35H34MgN4O6, charge -2, SMILES CC[C@H]1C2=CC3=C(C)C4=C5C(=C6[C@@H](CCC(=O)[O-])[C@H](C)C7=[N+]6[Mg-2]6(N8C(=C7)C(C)=C(C(C)=O)C8=CC(=[N+]26)[C@@H]1C)N35)[C-](C(=O)OC)C4=O
- (2E,6E,10E)-geranylgeranyl diphosphate (MNXM728266; chebi:58756), C20H33O7P2, charge -3, SMILES CC(C)=CCC/C(C)=C/CC/C(C)=C/CC/C(C)=C/COP(=O)([O-])OP(=O)([O-])[O-]
EC numbers: 2.5.1.133 (bacteriochlorophyll a synthase)

The same reaction in each source database:
- Rhea 49228: bacteriochlorophyllide a + (2E,6E,10E)-geranylgeranyl diphosphate + H(+) = geranylgeranyl-bacteriochlorophyllide a + diphosphate
